Data on one enzyme class from the literature (BRENDA) (part 3 of 6)
Reaction: (3S)-2,3-epoxy-2,3-dihydrosqualene = lanosterol

Inhibitors (-) (continued):
- [5-(4-(4-chloro-benzoyl)-3-fluoro-phenoxy)-pentyl]-methyl-propyl-ammonium fumarate (IC50: 49 nM); Rattus norvegicus [Hinshaw 2003]
- [6-[6-(allylmethylamino)hexyloxy]pyridin-3-yl](4-bromophenyl)methanone (IC50: 8.7 nM); Homo sapiens [Dehmlow 2003]
- [6-[6-(cyclopropylmethylamino)hexyloxy]phenyl](4-bromophenyl)methanone (IC50: 35.3 nM); Homo sapiens [Dehmlow 2003]
- allyl-6-[4-(4-bromophenyl)-1H-benzo[d][1,2]oxazin-7-yloxy]hexylmethylamine (IC50: 4.1 nM); Homo sapiens [Dehmlow 2003]
- allyl[6-[1-(4-bromophenyl)-3,4-dihydroisoquinolin-6-yloxy]hexyl]methylamine (IC50: 7.9 nM); Homo sapiens [Dehmlow 2003]
- allyl[6-[1-(4-bromophenyl)isoquinolin-6-yloxy]hexyl]methylamine (IC50: 3.5 nM); Homo sapiens [Dehmlow 2003]
- allyl[6-[3-(4-bromophenyl)-1-methyl-1H-indazol-6-yloxy]hexyl]methylamine (IC50: 19.6 nM); Homo sapiens [Dehmlow 2003]
- allyl[6-[3-(4-bromophenyl)benzo[b]thiophen-6-yloxy]hexyl]methylamine (IC50: 5.6 nM); Homo sapiens [Dehmlow 2003]
- allyl[6-[3-(4-bromophenyl)benzo[d]isothiazol-6-yloxy]hexyl]methylamine (IC50: 2.9 nM); Homo sapiens [Dehmlow 2003]
- allyl[6-[4-(4-bromophenyl)-2H-chromen-7-yloxy]hexyl]methylamine (IC50: 11.4 nM); Homo sapiens [Dehmlow 2003]
- allyl[6-[4-(4-bromophenyl)quinazolin-7-yloxy]hexyl]methylamine (IC50: 12.3 nM); Homo sapiens [Dehmlow 2003]
- allyl[6-[4-(6-bromo-1,1-dioxobenzo[d]isothiazol-3-yl)phenoxy]hexyl]methylamine (IC50: 7.8 nM); Homo sapiens [Dehmlow 2003]
- azasqualene alcohol (0.01 mM, 13% inhibition); Rattus norvegicus [Cattel 1998]
- azasqualene alcohol N-oxide (IC50: 0.055 mM, at a protein concentration of 2 mg/ml); Saccharomyces cerevisiae [Cattel 1998]
- azasqualene alcohol N-oxide (IC50: 0.055 mM, at a protein concentration of 3 mg/ml); Candida albicans [Cattel 1998]
- BIBB 515; Homo sapiens, Macaca fascicularis, Rattus norvegicus [Venteclef 2005, Fouchet 2008]
- Chloroquine; Mus musculus [Chen 1984]
- cholesterol (an increased cholesterol level suppresses the expression of 2,3-oxidosqualene cyclase); Mus musculus, Rattus norvegicus [Dang 2009]
- dehydrocostus lactone (isolated from Laurus nobilis extract, 22% inhibition at 0.25 mM, 63% inhibition at 0.5 mM); Homo sapiens [Tanaka 2006]
- diethyl dicarbonate (maximal inactivation at neutral pH, ´reactivation by hydroxylamine); Bos taurus [Wu 2004a]
- diethyl-(4,8,13,17,21-pentamethyl-docosa-4,8,12,16,20-pentaenyl)-aminoxide (IC50: 1.5 mM); Rattus norvegicus [Cattel 1998]
- diethyl-(4,8,13,17,21-pentamethyl-docosa-4,8,12,16,20-pentaenyl)-aminoxide (IC50: 14 mM); Saccharomyces cerevisiae [Cattel 1998]
- Diethyl-(4,8,13,17,21-pentamethyl-docosa-4,8,12,16,20-pentaenyl)-ammonium (IC50: 12.5 mM); Saccharomyces cerevisiae [Cattel 1998]
- Diethyl-(4,8,13,17,21-pentamethyl-docosa-4,8,12,16,20-pentaenyl)-ammonium (IC50: 3.2 mM); Rattus norvegicus [Cattel 1998]
- dodecyl-maleimide (mutant C457D shows 41.6% inhibition at 1 mM, 10.0% at 0.2 mM, and 7.2% at 0.025 mM, mutant C457D/E526A shows 9.0% inhibition at 0.2 mM and 0.0% at 0.025 mM, mutant C457D/A525C shows 86.0% inhibition at 1 mM, 30.5% at 0.2 mM, and 1.0% at 0.025 mM, mutant C457D/E526C shows 89.6% inhibition at 0.2 mM, 74.7% at 0.025 mM, and 45.1% at 0.01 mM); Saccharomyces cerevisiae [Oliaro-Bosso 2005]
- eremanthine (isolated from Laurus nobilis extract, 12% inhibition at 0.25 mM, 70% inhibition at 0.5 mM); Homo sapiens [Tanaka 2006]
- ethanol extract from Angelica keiskei leaves (11% inhibition at 0.3 mg/ml); Homo sapiens [Sakano 2005]
- ethanol extract from Basella rubra leaves (5% inhibition at 0.3 mg/ml); Homo sapiens [Sakano 2005]
- ethanol extract from Chrysanthemum morifolium flowers (13% inhibition at 0.3 mg/ml); Homo sapiens [Sakano 2005]
- ethanol extract from Chrysanthemum morifolium leaves (7% inhibition at 0.3 mg/ml); Homo sapiens [Sakano 2005]
- ethanol extract from Colocasia esculenta rhizomes (55% inhibition at 0.3 mg/ml); Homo sapiens [Sakano 2005]
- ethanol extract from Cryptotaenia japonica leaves (10% inhibition at 0.3 mg/ml); Homo sapiens [Sakano 2005]
- ethanol extract from Glycine max immature seeds (14% inhibition at 0.3 mg/ml); Homo sapiens [Sakano 2005]
- ethanol extract from Oenanthe stolonifera leaves (13% inhibition at 0.3 mg/ml); Homo sapiens [Sakano 2005]
- ethanol extract from Perilla frutescens leaves (5% inhibition at 0.3 mg/ml); Homo sapiens [Sakano 2005]
- ethanol extract from Petasites japonicus buds (6% inhibition at 0.3 mg/ml); Homo sapiens [Sakano 2005]
- ethanol extract from Zingiber officinale buds (14% inhibition at 0.3 mg/ml); Homo sapiens [Sakano 2005]
- ethanol extract from Zingiber officinale rhizomes (6% inhibition at 0.3 mg/ml); Homo sapiens [Sakano 2005]
- Iminosqualene; Candida albicans, Rattus norvegicus [Jolidon 1990]
- KCl (0-0.1 M: activity decreases with increasing concentration of KCl in the presence of optimal concentrations of Triton X-100); Rattus norvegicus [Kusano 1991]
- KCl (at high concentrations); Saccharomyces cerevisiae [Hoshino 1991]
- N,N-Diethylazasqualene (non-competitive); Saccharomyces cerevisiae [Balliano 1988]
- N,N-Diethylazasqualene N-oxide (competitive); Saccharomyces cerevisiae [Balliano 1988]
- N,N-dimethyl-N-(4-methylenebenzophenonyl)amine (IC50: 0.005 mM); Bos taurus [Wu 2004a]
- N,N-Dimethylformamide; Saccharomyces cerevisiae [Oliaro-Bosso 2005]
- N-(1-Oxododecyl)-4alpha,10-dimethyl-8-aza-trans-decal-3beta-ol (potent, competitive); Rattus norvegicus [Wannamaker 1992]
- N-(2-methylenebenzophenonyl)pyridinium (IC50: 0.059 mM); Bos taurus [Wu 2004a]
- N-(3-methylenebenzophenonyl)pyridinium bromide (IC50: 0.016 mM); Bos taurus [Wu 2004a]
- N-(4-methylenebenzophenonyl)pyridinium bromide (IC50: 0.00079 mM); Bos taurus [Wu 2004a]
- N-(Ethoxycarbonyl)-2-ethoxy-1,2-dihydroquinoline (slight); Saccharomyces cerevisiae [Hoshino 1991]
- N-[(1,5,9)-Trimethyl-decyl]-4alpha,10-dimethyl-8-aza-decal-3beta-ol (strong); Rattus norvegicus [Taton 1986]
- N-[2-(4-(3-dimethylaminomethylphenyl)phenyl)ethyl]-4-cyanobenzenesulfonamide (inactive at 200 nM); Homo sapiens [Fouchet 2008]
- N-[2-(4-(4-((pyrrolidin-1-yl)methyl)phenyl)phenyl)ethyl]-4-chlorobenzenesulfonamide; Homo sapiens [Fouchet 2008]
- N-[2-(4-(4-dimethylaminomethylphenyl)phenyl)ethyl]-4-cyanobenzenesulfonamide; Homo sapiens [Fouchet 2008]
- N-[3-(1,1'-biphenyl-4-yloxy)propyl]-N,N-dimethylamine (IC50: 2500 nM); Rattus norvegicus [Hinshaw 2003]
- NaCl (at high concentrations); Saccharomyces cerevisiae [Hoshino 1991]
- NEM (1 mM, 20% inhibition); Sus scrofa [Dean 1967]
- NEM (following pseudo-first order kinetics); Sus scrofa [Duriatti 1988]
- Ro 48-8071; Homo sapiens [Thoma 2004]
- Ro 48-8071 (IC50: 8.0 nM for the recombinant enzyme, IC50: 6.5 nM for the human liver enzyme); Homo sapiens [Ruf 2004]
- RO0717625; Sus scrofa [Huff 2005]
- Ro48-8071; Homo sapiens [Fouchet 2008]
- Ro48-8071 (IC50: 22 nM); Bos taurus [Wu 2004a]
- S23515; Homo sapiens, Macaca fascicularis, Rattus norvegicus [Venteclef 2005]
- Squalene maleimide; Rattus norvegicus, Sus scrofa [Cattel 1995]
- Sulfur-substituted squalene oxide analogues (mechanism-based inhibition); Candida albicans, Rattus norvegicus, Sus scrofa [Stach 1997]
- trans-N-(4-(5-[ethyl-(2-hydroxy-ethyl)-amino]-pentyl)-cyclohexyl)-N-methyl-4-trifluoromethyl-benzenesulfonamide fumarate (RO0714565); Homo sapiens [Huff 2005]
- Trimethyl-(4,8,13,17,21-pentamethyl-docosa-4,8,12,16,20-pentaenyl)-ammonium (IC50: 13.3 mM); Candida albicans [Cattel 1998]
- Trimethyl-(4,8,13,17,21-pentamethyl-docosa-4,8,12,16,20-pentaenyl)-ammonium (IC50: 5.1 mM); Rattus norvegicus [Cattel 1998]
- U18666A; Homo sapiens [Fouchet 2008]
- U18666A (produce cataract formation); Metazoa [Seiki 2009]
- ZD-9720; Homo sapiens [Fouchet 2008]
- {4-[4-(4,5-Dihydro-oxazol-2-yl)-benzylidene]-piperidin-1-yl}-(4-trifluoromethyl-phenyl)-methanone (IC50: 90 nM, complete inhibition at 0.001 nM); Rattus norvegicus [Brown 2000]
- {4-[6-(allyl-methyl-amino)-hexyloxy]-2-fluoro-phenyl}-(4-chloro-phenyl)-methanone (IC50: 4.3 nM); Trypanosoma brucei [Hinshaw 2003]
- {4-[6-(allyl-methyl-amino)-hexyloxy]-2-fluoro-phenyl}-(4-chloro-phenyl)-methanone (IC50: 4.6 nM); Pneumocystis carinii [Hinshaw 2003]
- {4-[6-(allyl-methyl-amino)-hexyloxy]-2-fluoro-phenyl}-(4-chloro-phenyl)-methanone (IC50: 71 nM); Trypanosoma cruzi [Hinshaw 2003]

Ki:
- 0.000013 mM for 27-norsqualene (pH 7.4, 37°C, liver microsomes); Sus scrofa [Hoshino 2012]
- 0.000015 mM for 29-norsqualene (pH 7.4, 37°C, liver microsomes); Sus scrofa [Hoshino 2012]
- 0.00002 mM for 28-noroxidosqualene (pH 7.4, 37°C, liver microsomes); Sus scrofa [Hoshino 2012]
- 0.00015 mM for 7-[6-(allylmethylamino)-hexyloxy]-chromen-2-one; Pneumocystis carinii [Oliaro-Bosso 2004]
- 0.00018 mM for 7-[10-(allylmethylamino)-decyloxy]chromen-2-one; Pneumocystis carinii [Oliaro-Bosso 2004]
- 0.00052 mM for 7-[4'-(N-pyrrolidyn)-but-2-ynyloxy]chromen-2-one; Pneumocystis carinii [Oliaro-Bosso 2004]
- 0.00104 mM for 7-[6-(allylmethylamino)-hexyloxy]-chromen-2-one; Saccharomyces cerevisiae [Oliaro-Bosso 2004]
- 0.00104 mM for 7-[8'(dimethylamino-N-octyloxy)]chromen-2-one; Pneumocystis carinii [Oliaro-Bosso 2004]
- 0.00112 mM for 7-(4-allylmethylamino-but-2-ynyloxy)chromen-2-one; Pneumocystis carinii [Oliaro-Bosso 2004]
- 0.00185 mM for 7-[4'-(N-diethylamino)-but-2-ynyloxy]chromen-2-one; Pneumocystis carinii [Oliaro-Bosso 2004]
- 0.00248 mM for 7-(piperidinyl-N-hexyloxy)chromen-2-one; Pneumocystis carinii [Oliaro-Bosso 2004]
- 0.00321 mM for 7-[10-(allylmethylamino)-decyloxy]chromen-2-one; Saccharomyces cerevisiae [Oliaro-Bosso 2004]
- 0.00342 mM for 7-(4-allylmethylamino-but-2-ynyloxy)chromen-2-one; Saccharomyces cerevisiae [Oliaro-Bosso 2004]
- 0.00406 mM for 7-[6-(allylmethylamino)-hexyloxy]-chromen-2-one; Trypanosoma cruzi [Oliaro-Bosso 2004]
- 0.00414 mM for 7-[10-(allylmethylamino)-decyloxy]chromen-2-one; Trypanosoma cruzi [Oliaro-Bosso 2004]
- 0.00535 mM for 7-(morpholinyl-N-octanyloxy)chromen-2-one; Pneumocystis carinii [Oliaro-Bosso 2004]
- 0.00603 mM for 7-[8'(dimethylamino-N-octyloxy)]chromen-2-one; Saccharomyces cerevisiae [Oliaro-Bosso 2004]
- 0.008 mM for S23515; Rattus norvegicus [Venteclef 2005]
- 0.01028 mM for 7-[4'-(N-pyrrolidyn)-but-2-ynyloxy]chromen-2-one; Saccharomyces cerevisiae [Oliaro-Bosso 2004]
- 0.02035 mM for 7-[4'-(N-diethylamino)-but-2-ynyloxy]chromen-2-one; Saccharomyces cerevisiae [Oliaro-Bosso 2004]
- 0.02543 mM for 7-[8'(dimethylamino-N-octyloxy)]chromen-2-one; Trypanosoma cruzi [Oliaro-Bosso 2004]
- 0.03067 mM for 7-(morpholinyl-N-octanyloxy)chromen-2-one; Saccharomyces cerevisiae [Oliaro-Bosso 2004]
- 0.03154 mM for 7-(piperidinyl-N-hexyloxy)chromen-2-one; Saccharomyces cerevisiae [Oliaro-Bosso 2004]
- 0.07266 mM for 7-[4'-(N-diethylamino)-but-2-ynyloxy]chromen-2-one; Trypanosoma cruzi [Oliaro-Bosso 2004]
- 0.07876 mM for 7-(morpholinyl-N-hexyloxy)chromen-2-one; Pneumocystis carinii [Oliaro-Bosso 2004]
- 0.09583 mM for 7-(morpholinyl-N-hexyloxy)chromen-2-one; Trypanosoma cruzi [Oliaro-Bosso 2004]
- 0.1024 mM for 7-(morpholinyl-N-octanyloxy)chromen-2-one; Trypanosoma cruzi [Oliaro-Bosso 2004]
- 0.1028 mM for 7-(morpholinyl-N-hexyloxy)chromen-2-one; Saccharomyces cerevisiae [Oliaro-Bosso 2004]
- 0.1063 mM for 7-[4'-(N-pyrrolidyn)-but-2-ynyloxy]chromen-2-one; Trypanosoma cruzi [Oliaro-Bosso 2004]
- for 7-(4-allylmethylamino-but-2-ynyloxy)chromen-2-one (above 0.1 mM); Trypanosoma cruzi [Oliaro-Bosso 2004]
- for 7-(piperidinyl-N-hexyloxy)chromen-2-one (above 0.1 mM); Trypanosoma cruzi [Oliaro-Bosso 2004]

IC50:
- 0.0000019 mM for [4-[6-(allylmethylamino)hexyloxy]phenyl](4-nitrophenyl)methanone (IC50: 1.9 nM); Homo sapiens [Dehmlow 2003]
- 0.0000029 mM for allyl[6-[3-(4-bromophenyl)benzo[d]isothiazol-6-yloxy]hexyl]methylamine (IC50: 2.9 nM); Homo sapiens [Dehmlow 2003]
- 0.000003 mM for 1-[4-chlorophenylcarbonyl]-4-[4-(pyridin-4-yl)phenylmethyl]-piperazine; Homo sapiens [Fouchet 2008]
- 0.0000035 mM for allyl[6-[1-(4-bromophenyl)isoquinolin-6-yloxy]hexyl]methylamine (IC50: 3.5 nM); Homo sapiens [Dehmlow 2003]
- 0.0000041 mM for [4-[6-(allylmethylamino)hexyloxy]-2-methylaminophenyl](4-bromophenyl)methanone (IC50: 4.1 nM); Homo sapiens [Dehmlow 2003]
- 0.0000041 mM for allyl-6-[4-(4-bromophenyl)-1H-benzo[d][1,2]oxazin-7-yloxy]hexylmethylamine (IC50: 4.1 nM); Homo sapiens [Dehmlow 2003]
- 0.0000043 mM for {4-[6-(allyl-methyl-amino)-hexyloxy]-2-fluoro-phenyl}-(4-chloro-phenyl)-methanone (IC50: 4.3 nM); Trypanosoma brucei [Hinshaw 2003]
- 0.0000046 mM for [4-[6-(allylmethylamino)hexyloxy]-2-methoxyphenyl](4-bromophenyl)methanone (IC50: 4.6 nM); Homo sapiens [Dehmlow 2003]
- 0.0000046 mM for {4-[6-(allyl-methyl-amino)-hexyloxy]-2-fluoro-phenyl}-(4-chloro-phenyl)-methanone (IC50: 4.6 nM); Pneumocystis carinii [Hinshaw 2003]
- 0.0000054 mM for [4-[6-(allylmethylamino)hexyloxy]phenyl](4-bromophenol)methanone (IC50: 5.4 nM); Homo sapiens [Dehmlow 2003]
- 0.0000056 mM for allyl[6-[3-(4-bromophenyl)benzo[b]thiophen-6-yloxy]hexyl]methylamine (IC50: 5.6 nM); Homo sapiens [Dehmlow 2003]
- 0.00000585 mM for BIBB 515; Homo sapiens [Fouchet 2008]
- 0.000006 mM for 1-[4-chlorophenylsulfonyl]-4-[4-(4-methylpiperazin-1-yl)phenylmethyl]-piperazine; Homo sapiens [Fouchet 2008]
- 0.0000062 mM for [4-[6-(allylmethylamino)hexyloxy]-2-methylsulfanylphenyl](4-bromophenyl)methanone (IC50: 6.2 nM); Homo sapiens [Dehmlow 2003]
- 0.0000063 mM for [4-[6-(allylmethylamino)hexyloxy]-2-hydroxyphenyl](4-bromophenyl)methanone (IC50: 6.3 nM); Homo sapiens [Dehmlow 2003]
- 0.0000065 mM for Ro 48-8071 (IC50: 6.5 nM for the human liver enzyme); Homo sapiens [Ruf 2004]
- 0.0000067 mM for [4-[6-(allylmethylamino)hexyloxy]phenyl]-(4-fluorophenyl)methanone (IC50: 6.7 nM); Homo sapiens [Dehmlow 2003]
- 0.0000078 mM for allyl[6-[4-(6-bromo-1,1-dioxobenzo[d]isothiazol-3-yl)phenoxy]hexyl]methylamine (IC50: 7.8 nM); Homo sapiens [Dehmlow 2003]
- 0.0000079 mM for allyl[6-[1-(4-bromophenyl)-3,4-dihydroisoquinolin-6-yloxy]hexyl]methylamine (IC50: 7.9 nM); Homo sapiens [Dehmlow 2003]
- 0.000008 mM for Ro 48-8071 (IC50: 8.0 nM for the recombinant enzyme); Homo sapiens [Ruf 2004]
- 0.0000087 mM for [6-[6-(allylmethylamino)hexyloxy]pyridin-3-yl](4-bromophenyl)methanone (IC50: 8.7 nM); Homo sapiens [Dehmlow 2003]
- 0.0000114 mM for allyl[6-[4-(4-bromophenyl)-2H-chromen-7-yloxy]hexyl]methylamine (IC50: 11.4 nM); Homo sapiens [Dehmlow 2003]
- 0.0000123 mM for allyl[6-[4-(4-bromophenyl)quinazolin-7-yloxy]hexyl]methylamine (IC50: 12.3 nM); Homo sapiens [Dehmlow 2003]
- 0.000013 mM for 1-[4-chlorophenylsulfonyl]-4-[4-(pyridin-4-yl)phenylmethyl]-piperazine; Homo sapiens [Fouchet 2008]
- 0.0000157 mM for (4-bromophenyl)[4-[6-[(3-hydroxypropyl)methylamino]-hexyloxy]phenyl]methanone (IC50: 15.7 nM); Homo sapiens [Dehmlow 2003]
- 0.0000196 mM for allyl[6-[3-(4-bromophenyl)-1-methyl-1H-indazol-6-yloxy]hexyl]methylamine (IC50: 19.6 nM); Homo sapiens [Dehmlow 2003]
- 0.00002 mM for 1-[4-(trifluoromethoxy)phenylcarbonyl]-4-[4-(dimethylaminomethyl)phenylmeth yl]-piperazine; Homo sapiens [Fouchet 2008]
- 0.000022 mM for [4-(1-azabicyclo[2.2.2]oct-3-yloxy)phenyl](4-chlorophenyl)methanone (IC50: 22 nM); Trypanosoma brucei [Hinshaw 2003]
- 0.000022 mM for Ro48-8071 (IC50: 22 nM); Bos taurus [Wu 2004a]
- 0.0000225 mM for [4-[6-(allylmethylamino)hexyloxy]phenyl]phenylmethanone (IC50: 22.5 nM); Homo sapiens [Dehmlow 2003]
- 0.000028 mM for N-[2-(4-(4-dimethylaminomethylphenyl)phenyl)ethyl]-4-cyanobenzenesulfonamide; Homo sapiens [Fouchet 2008]
- 0.0000318 mM for (4-bromophenyl)[4-[6-(cyclopropylmethylmethylamino)hexyloxy]phenyl]methanone (IC50: 31.8 nM); Homo sapiens [Dehmlow 2003]
- 0.000032 mM for 1-[4-chlorophenylcarbonyl]-4-[4-(imidazol-1-yl)phenylmethyl]-piperazine; Homo sapiens [Fouchet 2008]
- 0.000032 mM for 1-[4-chlorophenylsulfonyl]-4-[4-(dimethylaminomethyl)phenylmethyl]-piperazine; Homo sapiens [Fouchet 2008]
- 0.0000353 mM for [6-[6-(cyclopropylmethylamino)hexyloxy]phenyl](4-bromophenyl)methanone (IC50: 35.3 nM); Homo sapiens [Dehmlow 2003]
- 0.000037 mM for 1-(4-pyrimidinyl)-4-(1-(4-bromophenylsulfonyl)piperazin-4-ylcarbonyl)piperidine (IC50: 37 nM); Homo sapiens [Brown 2000]
- 0.00004 mM for 1-[4-chlorophenylcarbonyl]-4-[4-(dimethylaminomethyl)phenylmethyl]-piperazine; Homo sapiens [Fouchet 2008]
- 0.000049 mM for [5-(4-(4-chloro-benzoyl)-3-fluoro-phenoxy)-pentyl]-methyl-propyl-ammonium fumarate (IC50: 49 nM); Rattus norvegicus [Hinshaw 2003]
- 0.00005 mM for (5E,9E,13E)-17,18-epoxy-5,10,14,18-tetramethyl-1-methylthio-1,5,9,13-nonadecatetraene (IC50: 0.00005 mM); Saccharomyces cerevisiae [Ceruti 2001]
- 0.000063 mM for N-[2-(4-(4-((pyrrolidin-1-yl)methyl)phenyl)phenyl)ethyl]-4-chlorobenzenesulfonamide; Homo sapiens [Fouchet 2008]
- 0.000071 mM for {4-[6-(allyl-methyl-amino)-hexyloxy]-2-fluoro-phenyl}-(4-chloro-phenyl)-methanone (IC50: 71 nM); Trypanosoma cruzi [Hinshaw 2003]
- 0.000082 mM for 1-(4-iodophenylsulfonyl)-4-(1-(4-pyridyl)piperidon-4-ylcarbonyl)piperazine (IC50: 82 nM); Rattus norvegicus [Brown 2000]
- 0.000083 mM for (Z)-3-[4-(4-bromobenzoyl)phenacylidene]quinuclidine (IC50: 83 nM, oral and selective inhibition of cholesterol biosynthesis derived from enzyme inhibition); Homo sapiens [Brown 1999]
- 0.00009 mM for {4-[4-(4,5-Dihydro-oxazol-2-yl)-benzylidene]-piperidin-1-yl}-(4-trifluoromethyl-phenyl)-methanone (IC50: 90 nM, complete inhibition at 0.001 nM); Rattus norvegicus [Brown 2000]
- 0.000092 mM for [4-(1-azabicyclo[2.2.2]oct-3-yloxy)phenyl](4-chlorophenyl)methanone (IC50: 92 nM); Pneumocystis carinii [Hinshaw 2003]
- 0.000112 mM for 1-(2-methyl-4-pyrimidinyl)-4-(1-(4-bromophenylsulfonyl)piperazin-4-ylcarbonyl)piperidine (IC50: 112 nM); Homo sapiens [Brown 2000]
- 0.000116 mM for 1-(4-pyrimidinyl)-4-(1-(4-bromophenylsulfonyl)piperazin-4-ylcarbonyl)piperidine (complete inhibition at 0.001 mM, IC50: 116 nM); Rattus norvegicus [Brown 2000]
- 0.000124 mM for (Z)-3-[4-(4-bromobenzoyl)phenacylidene]quinuclidine (IC50: 124 nM, oral and selective inhibition of cholesterol biosynthesis derived from enzyme inhibition); Rattus norvegicus [Brown 1999]
- 0.000143 mM for (4-Benzenesulfonyl-piperazin-1-yl)-(3,4,5,6-tetrahydro-2H-[1,4']bipyridinyl-4-yl)-methanone (IC50: 143 nM); Homo sapiens [Brown 2000]
- 0.00016 mM for 3-[(4-chlorobenzoyl)-4-phenoxy]quinuclidine (IC50: 160 nM); Rattus norvegicus [Hinshaw 2003]
- 0.000161 mM for [4-(4-Bromo-benzenesulfonyl)-piperazin-1-yl]-(3,4,5,6-tetrahydro-2H-[1,4']bipyridinyl-4-yl)-methanone (IC50: 161 nM); Homo sapiens [Brown 2000]
- 0.00017 mM for 2-[(4E,8E,12E)-16,17-epoxy-4,9,13,17-tetramethyl-4,8,12-octadecatrienylidene]-1,3-dithiane (IC50: 0.00017 mM); Saccharomyces cerevisiae [Ceruti 2001]
- 0.0002 mM for 1-[4-chlorophenylcarbonyl]-4-[4-(1-methyl-pyrazol-4-yl)phenylmethyl]-piperazine; Homo sapiens [Fouchet 2008]
- 0.0002 mM for 1-[4-chlorophenylcarbonyl]-4-[4-(5-methyl-1,2,4-oxadiazol-3-yl)phenylmethyl]-piperazine; Homo sapiens [Fouchet 2008]
- 0.0002 mM for 1-[4-chlorophenylcarbonyl]-4-[4-(pyrazol-1-yl)phenylmethyl]-piperazine; Homo sapiens [Fouchet 2008]
- 0.0002 mM for 1-[4-chlorophenylcarbonyl]-4-[4-(pyrazol-3-yl)phenylmethyl]-piperazine; Homo sapiens [Fouchet 2008]
- 0.0002 mM for 1-[4-trifluoroacetyl]-4-[4-(imidazol-1-yl)phenylmethyl]-piperazine; Homo sapiens [Fouchet 2008]
- 0.0002 mM for N-[2-(4-(3-dimethylaminomethylphenyl)phenyl)ethyl]-4-cyanobenzenesulfonamide; Homo sapiens [Fouchet 2008]
- 0.000228 mM for [4-(4-Bromo-benzenesulfonyl)-piperazin-1-yl]-(3,4,5,6-tetrahydro-2H-[1,4']bipyridinyl-4-yl)-methanone (IC50: 228 nM); Rattus norvegicus [Brown 2000]
- 0.00028 mM for 3-(biphenyl-4-yloxy)-N,N-dimethylpropan-1-amine (IC50: 280 nM); Trypanosoma brucei [Hinshaw 2003]
- 0.000316 mM for 1-[4-chlorobenzyl]-4-[4-(pyridin-4-yl)phenylmethyl]-piperazine; Homo sapiens [Fouchet 2008]
- 0.000326 mM for (4-Benzenesulfonyl-piperazin-1-yl)-(3,4,5,6-tetrahydro-2H-[1,4']bipyridinyl-4-yl)-methanone (IC50: 326 nM); Rattus norvegicus [Brown 2000]
- 0.00033 mM for (2E,6E)-10-(dimethylamino)-3,7-dimethyl-2,6-decadien-1-yl 3-phenylpropyl ether; Pneumocystis carinii [Galli 2007]
- 0.00035 mM for 2-[(4E,8E,12E)-16,17-epoxy-4,9,13,17-tetramethyl-4,8,12-octadecatrienylidene]-1,3-dithiane (IC50: 0.00035 mM); Sus scrofa [Ceruti 2001]
- 0.00036 mM for (2E,6E)-10-(dimethylamino)-3,7-dimethyl-2,6-decadien-1-yl hexyl ether; Pneumocystis carinii [Galli 2007]
- 0.000398 mM for 1-(2-methyl-4-pyrimidinyl)-4-(1-(4-bromophenylsulfonyl)piperazin-4-ylcarbonyl)piperidine (76% inhibition at 0.001 mM, IC50: 398 nM); Rattus norvegicus [Brown 2000]
- 0.0004 mM for (14-trans)-28-methylidene-2,3:14,15-dioxidoundecanorsqualene (IC50: 0.0004 mM); Sus scrofa [Viola 2000]
- 0.0004 mM for (18Z)-29-methylidene-2,3-oxidosqualene (IC50: 0.0004 mM); Sus scrofa [Viola 2000]
- 0.0004 mM for (6Z,10E,14E,18E)-22,23-epoxy-2,10,15,19,23-pentamethyl-6-vinyl-2,6,10,14,18-tetracosapentaene (IC50: 0.0004 mM); Sus scrofa [Ceruti 1998]
- 0.0004 mM for [4-(1-azabicyclo[2.2.2]oct-3-yloxy)phenyl](4-chlorophenyl)methanone (IC50: 400 nM); Trypanosoma cruzi [Hinshaw 2003]
- 0.00045 mM for (2E,6E)-10-(dimethylamino)-3,7-dimethyl-2,6-decadien-1-yl 3-phenylpropyl ether; Saccharomyces cerevisiae [Galli 2007]
- 0.00047 mM for (2E,6E)-10-(dimethylamino)-3,7-dimethyl-2,6-decadien-1-yl 3-phenylpropyl ether; Trypanosoma cruzi [Galli 2007]
- 0.0005 mM for 1-[4-chlorophenylsulfonyl]-4-[3-(pyridin-4-yl)phenylmethyl]-piperazine; Homo sapiens [Fouchet 2008]
- 0.00075 mM for 3-(biphenyl-4-yloxy)-N,N-dimethylpropan-1-amine (IC50: 750 nM); Trypanosoma cruzi [Hinshaw 2003]
- 0.00079 mM for N-(4-methylenebenzophenonyl)pyridinium bromide (IC50: 0.00079 mM); Bos taurus [Wu 2004a]
- 0.00085 mM for (2E,6E)-10-(dimethylamino)-3,7-dimethyl-2,6-decadien-1-yl hexyl ether; Homo sapiens [Galli 2007]
- 0.001 mM for (18Z)-29-methylidene-2,3-oxidosqualene (IC50: 0.001 mM); Saccharomyces cerevisiae [Viola 2000]
- 0.001 mM for (3R,4S,7E,11E,15E)-19,20-epoxy-3-ethylthio-7,12,16,20-tetramethyl-1,7,11,15-henicosatetraen-4-ol (IC50: 0.001 mM); Sus scrofa [Viola 2000]
- 0.001 mM for (5E,9E,13E)-17,18-epoxy-5,10,14,18-tetramethyl-1-methylthio-1,5,9,13-nonadecatetraene (IC50: 0.001 mM); Sus scrofa [Ceruti 2001]
- 0.001 mM for (6Z,10E,14E,18E)-22,23-epoxy-2,10,15,19,23-pentamethyl-6-vinyl-2,6,10,14,18-tetracosapentaene (IC50: 0.001 mM); Saccharomyces cerevisiae [Ceruti 1998]
- 0.0011 mM for (2E,6E)-10-(dimethylamino)-3,7-dimethyl-2,6-decadien-1-yl 3-phenylpropyl ether; Homo sapiens [Galli 2007]
- 0.0015 mM for (14-trans)-28-methylidene-2,3:14,15-dioxidoundecanorsqualene (IC50: 0.0015 mM); Saccharomyces cerevisiae [Viola 2000]
- 0.0015 mM for (18E)-29-Methylidene-2,3-oxidohexanorsqualene (IC50: 0.0015 mM, irreversible); Saccharomyces cerevisiae [Ceruti 1998]
- 0.0015 mM for (18E)-29-methylidene-2,3-oxidosqualene (IC50: 0.0015 mM); Saccharomyces cerevisiae [Viola 2000]
- 0.0015 mM for (3-trans-7E,11E,15E)-3,4:19,20-diepoxy-7,12,16,20-tetramethyl-1,7,11,15-henicosatetraene (IC50: 0.0015 mM); Saccharomyces cerevisiae [Viola 2000]
- 0.0015 mM for (5E,9E)-13,14-epoxy-6,10,14-trimethyl-1-methylthio-1,5,9-pentadecatriene (IC50: 0.0015 mM); Saccharomyces cerevisiae [Ceruti 2001]
- 0.0015 mM for 19-aza-18,19,22,23-tetrahydrosqualene-2,3-epoxide (IC50: 0.0015 mM); Sus scrofa [Cattel 1998]
- 0.0015 mM for 3-(3,7-Dimethyl-octadeca-3,7,11,15-tetraenyl)-2,2-dimethyl-oxirane (IC50: 0.0015 mM); Saccharomyces cerevisiae [Ceruti 2002]
- 0.0017 mM for (2E,6E)-10-(dimethylamino)-3,7-dimethyl-2,6-decadien-1-yl 3-biphenyl-4-ylpropyl ether; Pneumocystis carinii [Galli 2007]
- 0.00178 mM for (2E,6E)-10-(dimethylamino)-3,7-dimethyl-2,6-decadien-1-yl hexyl ether; Saccharomyces cerevisiae [Galli 2007]
- 0.0022 mM for (6Z,10E,14E,18E)-22,23-epoxy-2,10,15,19,23-pentamethyl-6-(2-methylthiovinyl)-2,6,10,14,18-tetracosapentaene (IC50: 0.0022 mM); Sus scrofa [Ceruti 2001]
- 0.0025 mM for (3-trans-7E,11E,15E)-3,4:19,20-diepoxy-7,12,16,20-tetramethyl-1,7,11,15-henicosatetraene (IC50: 0.0025 mM); Sus scrofa [Viola 2000]
- 0.0025 mM for (3R,4S,7E,11E,15E)-19,20-epoxy-3-ethylthio-7,12,16,20-tetramethyl-1,7,11,15-henicosatetraen-4-ol (IC50: 0.0025 mM); Saccharomyces cerevisiae [Viola 2000]
- 0.0025 mM for 2-[(4E,8E)-12,13-epoxy-5,9,13-trimethyl-4,8-tetradecadienylidene]-1,3-dithiane (IC50: 0.0025 mM); Saccharomyces cerevisiae [Ceruti 2001]
- 0.0025 mM for N-[3-(1,1'-biphenyl-4-yloxy)propyl]-N,N-dimethylamine (IC50: 2500 nM); Rattus norvegicus [Hinshaw 2003]
- 0.002511 mM for 1-[4-methoxyphenylcarbonyl]-4-[4-(pyridin-4-yl)phenylmethyl]-piperazine; Homo sapiens [Fouchet 2008]
- 0.0027 mM for (2E,6E)-10-(dimethylamino)-3,7-dimethyl-2,6-decadien-1-yl hexyl ether; Trypanosoma cruzi [Galli 2007]
- 0.003 mM for (6E)-10-Aza-10,11-dihydrosqualene-2,3-epoxide (IC50: 0.003 mM, at a protein concentration of 3 mg/ml); Candida albicans [Cattel 1998]
- 0.0035 mM for (18E)-29-Methylidene-2,3-oxidohexanorsqualene (IC50: 0.0035 mM, irreversible); Sus scrofa [Ceruti 1998]
- 0.0035 mM for (18E)-29-methylidene-2,3-oxidosqualene (IC50: 0.0035 mM); Sus scrofa [Viola 2000]
- 0.0035 mM for 2-[(4E,8E,12E)-16,17-epoxy-4,9,13,17-tetramethyl-4,8,12-octadecatrienylidene]-1,3-benzodithiole (IC50: 0.0035 mM); Saccharomyces cerevisiae [Ceruti 2001]
- 0.0035 mM for 3-(3,7-Dimethyl-octadeca-3,7,11,15-tetraenyl)-2,2-dimethyl-oxirane (IC50: 0.0035 mM); Sus scrofa [Ceruti 2002]
- 0.004 mM for (6E,10E,14E,18E)-22,23-epoxy-2,10,15,19,23-pentamethyl-6-vinyl-2,6,10,14,18-tetracosapentaene (IC50: 0.004 mM); Sus scrofa [Ceruti 1998]
- 0.0045 mM for (2E,6E)-10-(dimethylamino)-3,7-dimethyl-2,6-decadien-1-yl 3-biphenyl-4-ylpropyl ether; Homo sapiens [Galli 2007]
- 0.0048 mM for (6E)-10-Aza-10,11-dihydrosqualene-2,3-epoxide (IC50: 0.0048 mM, at a protein concentration of 5 mg/ml); Rattus norvegicus [Cattel 1998]
- 0.005 mM for (5E,9E)-13,14-epoxy-6,10,14-trimethyl-1-methylthio-1,5,9-pentadecatriene (IC50: 0.005 mM); Sus scrofa [Ceruti 2001]
- 0.005 mM for (6E)-10-Aza-10,11-dihydrosqualene-2,3-epoxide (IC50: 0.005 mM, at a protein concentration of 1 mg/ml); Sus scrofa [Cattel 1998]
- 0.005 mM for (6E)-10-Aza-10,11-dihydrosqualene-2,3-epoxide (IC50: 0.005 mM, at a protein concentration of 2 mg/ml); Saccharomyces cerevisiae [Cattel 1998]
- 0.005 mM for (6E,10E,14E,18E)-22,23-epoxy-2,10,15,19,23-pentamethyl-6-vinyl-2,6,10,14,18-tetracosapentaene (IC50: 0.005 mM); Saccharomyces cerevisiae [Ceruti 1998]
- 0.005 mM for N,N-dimethyl-N-(4-methylenebenzophenonyl)amine (IC50: 0.005 mM); Bos taurus [Wu 2004a]
- 0.006 mM for 2-[(4E,8E)-12,13-epoxy-5,9,13-trimethyl-4,8-tetradecadienylidene]-1,3-dithiane (IC50: 0.006 mM); Sus scrofa [Ceruti 2001]
- 0.0074 mM for (2E,6E)-10-(dimethylamino)-3,7-dimethyl-2,6-decadien-1-yl 3-biphenyl-4-ylpropyl ether; Trypanosoma cruzi [Galli 2007]
- 0.0075 mM for (3R,4S,7E,11E)-15,16-epoxy-8,12,16-trimethyl-3-phenylthio-1,7,11-heptadecatrien-4-ol (IC50: 0.0075 mM); Sus scrofa [Viola 2000]
- 0.0075 mM for 19-aza-18,19,22,23-tetrahydrosqualene-2,3-epoxide (IC50: 0.0075 mM, protein concentration of 5 mg/ml); Rattus norvegicus [Cattel 1998]
- 0.012 mM for (3R,4S,7E)-15,16-epoxy-3-ethylthio-8,12,16-trimethyl-1,7,11-heptadecatrien-4-ol (IC50: 0.012 mM); Sus scrofa [Viola 2000]
- 0.012 mM for (6Z,10E,14E,18E)-22,23-epoxy-2,10,15,19,23-pentamethyl-6-(2-methylthiovinyl)-2,6,10,14,18-tetracosapentaene (IC50: 0.012 mM); Saccharomyces cerevisiae [Ceruti 2001]
- 0.012 mM for 2-[(4E,8E,12E)-16,17-epoxy-4,9,13,17-tetramethyl-4,8,12-octadecatrienylidene]-1,3-benzodithiole (IC50: 0.012 mM); Sus scrofa [Ceruti 2001]
- 0.015 mM for (18Z)-29-Methylidene-2,3-oxidohexanorsqualene (IC50: 0.015 mM); Saccharomyces cerevisiae [Ceruti 1998]
- 0.015 mM for 18-heptanor-2,3-oxidosqualene (IC50: 0.015 mM); Sus scrofa [Ceruti 1998]
- 0.016 mM for 3-(biphenyl-4-yloxy)-N,N-dimethylpropan-1-amine (IC50: 0.016 mM); Pneumocystis carinii [Hinshaw 2003]
- 0.016 mM for N-(3-methylenebenzophenonyl)pyridinium bromide (IC50: 0.016 mM); Bos taurus [Wu 2004a]
- 0.018 mM for (5E,9E,13E,17E)-21,22-epoxy-2,9,14,18,22-pentamethyl-5-vinyl-2,5,9,13,17-tricosapentaene (IC50: 0.018 mM); Saccharomyces cerevisiae [Ceruti 1998]
- 0.02 mM for (18Z)-29-Methylidene-2,3-oxidohexanorsqualene (IC50: 0.02 mM); Sus scrofa [Ceruti 1998]
- 0.02 mM for (5E,9E,13E,17E)-21,22-epoxy-5-ethynyl-2,9,14,18,22-pentamethyltricosa-2,5,9,13,17-pentaene (+ (5Z,9E,13E,17E)-21,22-epoxy-5-ethynyl-2,9,14,18,22-pentamethyltricosa-2,5,9,13,17-pentaene, IC50: 0.02 mM); Sus scrofa [Ceruti 2002]
- 0.02 mM for (5Z,9E,13E,17E)-21,22-epoxy-5-ethynyl-2,9,14,18,22-pentamethyltricosa-2,5,9,13,17-pentaene (+ (5E,9E,13E,17E)-21,22-epoxy-5-ethynyl-2,9,14,18,22-pentamethyltricosa-2,5,9,13,17-pentaene, IC50: 0.02 mM); Sus scrofa [Ceruti 2002]
- 0.02 mM for (6Z)-10-aza-10,11-dihydrosqualene-2,3-epoxide (IC50: above 0.02 mM, at a protein concentration of 5 mg/ml); Rattus norvegicus [Cattel 1998]
- 0.022 mM for 19-aza-18,19,22,23-tetrahydrosqualene-2,3-epoxide (IC50: 0.022 mM, protein concentration of 3 mg/ml); Candida albicans [Cattel 1998]
- 0.025 mM for (3R,4S,7E)-15,16-epoxy-3-ethylthio-8,12,16-trimethyl-1,7,11-heptadecatrien-4-ol (IC50: 0.025 mM); Saccharomyces cerevisiae [Viola 2000]
- 0.03 mM for (18E)-29-methylidene-20,21,22,23,24,30-hexanor-2,3-oxidosqualene (IC50: 0.03 mM); Saccharomyces cerevisiae [Ceruti 2002]
- 0.03 mM for (6E,10E,14E,18E)-22,23-epoxy-6-ethynyl-2,10,15,19,23-pentamethyltetracosa-2,6,10,14,18-pentaene (+ (6Z,10E,14E,18E)-22,23-epoxy-6-ethynyl-2,10,15,19,23-pentamethyltetracosa-2,6,10,14,18-pentaene, IC50: 0.03 mM); Sus scrofa, Saccharomyces cerevisiae [Ceruti 2002]

Enzyme: EC 5.4.99.7: Lanosterol synthase.

References:
[Dean 1967] Dean, P.D.G.; Ortiz de Montellano, P.R.; Bloch, K.; Corey, E.J. A soluble 2,3-oxidosqualene sterol cyclase (1967), J. Biol. Chem., 242, 3014-3015.
[Chen 1984] Chen, H.W.; Leonard, D.A. Chloroquine inhibits cyclization of squalene oxide to lanosterol in mammalian cells (1984), J. Biol. Chem., 259, 8156-8162.
[Taton 1986] Taton, M.; Benveniste, P.; Rahier, A. N-[(1,5,9)-Trimethyl-decyl]-4alpha,10-dimethyl-8-aza-trans-decal-3beta-ol a novel potent inhibitor of 2,3-oxidosqualene cycloartenol and lanosterol cyclases (1986), Biochem. Biophys. Res. Commun., 138, 764-770.
[Duriatti 1988] Duriatti, A.; Schuber, F. Partial purification of 2,3-oxidosqualene-lanosterol cyclase from hog-liver. Evidence for functional thiol residue (1988), Biochem. Biophys. Res. Commun., 151, 1378-1385.
[Balliano 1988] Balliano, G.; Viola, F.; Ceruti, M.; Cattel, L. Inhibition of sterol biosynthesis in Saccharomyces cerevisiae by N,N-diethylazasqualene and derivatives (1988), Biochim. Biophys. Acta, 959, 9-19.
[Hoshino 1991] Hoshino, T.; Williams, H.J.; Chung, Y.; Ian Scott, A. Partial purification and characterization of oxidosqualene-lanosterol cyclase from baker's yeast (1991), Tetrahedron, 47, 5925-5932.
[Cattel 1995] Cattel, L.; Ceruti, M.; Balliano, G.; Viola, F.; Grosa, G.; Rocco, F.; Brusa, P. 2,3-Oxidosqualene cyclase: from azasqualenes to new site-directed inhibitors (1995), Lipids, 30, 235-246.
[Jolidon 1990] Jolidon, S.; Polak, A.M.; Guerry, P.; Hartman, P.G. Inhibitors of 2,3-oxidosqualene lanosterol-cyclase as potential antifungal agents (1990), Biochem. Soc. Trans., 18, 47-48.
[Kusano 1991] Kusano, M.; Abe, I.; Sankawa, U.; Ebizuka, Y. Purification and some properties of squalene 2,3-epoxide: lanosterol cyclase from rat liver (1991), Chem. Pharm. Bull., 39, 239-241.
[Wannamaker 1992] Wannamaker, M.W.; Waid, P.P.; van Sickle, W.A.; McCarthy, J.R.; Wilson, P.K.; Schatzman, G.L.; Moore, W.R. N-(1-Oxododecyl)-4alpha,10-dimethyl-8-aza-trans-decal-3beta-ol: a potent competitive inhibitor of 2,3-oxidosqualene cyclase (1992), J. Med. Chem., 35, 3581-3583.
[Stach 1997] Stach, D.; Zheng, Y.F.; Perez, A.L.; Oehlschlager, A.C.; Abe, I.; Prestwich, G.D.; Hartman, P.G. Synthesis and inhibition studies of sulfur-substituted squalene oxide analogues as mechanism-based inhibitors of 2,3-oxidosqualene-lanosterol cyclase (1997), J. Med. Chem., 40, 201-209.
[Ceruti 1998] Ceruti, M.; Rocco, F.; Viola, F.; Balliano, G.; Milla, P.; Arpicco, S.; Cattel, L. 9-Methylidine-2,3-oxidosqualene derivatives as stereospecific mechanism-based inhibitors of liver and yeast oxidosqualene cyclase (1998), J. Med. Chem., 41, 540-554.
[Ceruti 2001] Ceruti, M.; Balliano, G.; Rocco, F.; Milla, P.; Arpicco, S.; Cattel, L.; Viola, F. Vinyl sulfide derivatives of truncated oxidosqualene as selective inhibitors of oxidosqualene and squalene-hopene cyclases (2001), Lipids, 36, 629-636.
[Wu 2004a] Wu, T.K.; Huang, C.Y.; Ko, C.Y.; Chang, C.H.; Chen, Y.J.; Liao, H.K. Purification, tandem mass characterization, and inhibition studies of oxidosqualene-lanosterol cyclase enzyme from bovine liver (2004), Arch. Biochem. Biophys., 421, 42-53.
[Ruf 2004] Ruf, A.; Muller, F.; D'Arcy, B.; Stihle, M.; Kusznir, E.; Handschin, C.; Morand, O.H.; Thoma, R. The monotopic membrane protein human oxidosqualene cyclase is active as monomer (2004), Biochem. Biophys. Res. Commun., 315, 247-254.
[Viola 2000] Viola, F.; Balliano, G.; Milla, P.; Cattel, L.; Rocco, F.; Ceruti, M. Stereospecific syntheses of trans-vinyldioxidosqualene and 3-hydroxysulfide derivatives, as potent and time-dependent 2,3-oxidosqualene cyclase inhibitors (2000), Bioorg. Med. Chem., 8, 223-232.
[Cattel 1998] Cattel, L.; Ceruti, M. Inhibitors of 2,3-oxidosqualene cyclase as tools for studying the mechanism and function of the enzyme (1998), Crit. Rev. Biochem. Mol. Biol., 33, 353-373.
[Ceruti 2002] Ceruti, M.; Viola, F.; Balliano, G.; Milla, P.; Roma, G.; Grossi, G.; Rocco, F. Synthesis of (E)- and (Z)-29-methylidyne-2,3-oxidosqualene derivatives as inhibitors of liver and yeast oxidosqualene cyclase (2002), J. Chem. Soc. Perkin Trans., 1, 1477-1486.
[Brown 1999] Brown, G.R.; Hollinshead, D.M.; Stokes, E.S.; Clarke, D.S.; Eakin, M.A.; Foubister, A.J.; Glossop, S.C.; Griffiths, D.; Johnson, M.C.; McTaggart, F.; Mirrlees, D.J.; Smith, G.J.; Wood, R. Quinuclidine inhibitors of 2,3-oxidosqualene cyclase-lanosterol synthase: optimization from lipid profiles (1999), J. Med. Chem., 42, 1306-1311.
[Brown 2000] Brown, G.R.; Hollinshead, D.M.; Stokes, E.S.; Waterson, D.; Clarke, D.S.; Foubister, A.J.; Glossop, S.C.; McTaggart, F.; Mirrlees, D.J.; Smith, G.J.; Wood, R. A novel series of 4-piperidinopyridine and 4-piperidinopyrimidine inhibitors of 2,3-oxidosqualene cyclase-lanosterol synthase (2000), J. Med. Chem., 43, 4964-4972.
[Dehmlow 2003] Dehmlow, H.; Aebi, J.D.; Jolidon, S.; Ji, Y.H.; von der Mark, E.M.; Himber, J.; Morand, O.H. Synthesis and structure-activity studies of novel orally active non-terpenoic 2,3-oxidosqualene cyclase inhibitors (2003), J. Med. Chem., 46, 3354-3370.
[Hinshaw 2003] Hinshaw, J.C.; Suh, D.Y.; Garnier, P.; Buckner, F.S.; Eastman, R.T.; Matsuda, S.P.; Joubert, B.M.; Coppens, I.; Joiner, K.A.; Merali, S.; Nash, T.E.; Prestwich, G.D. Oxidosqualene cyclase inhibitors as antimicrobial agents (2003), J. Med. Chem., 46, 4240-4243.
[Venteclef 2005] Venteclef, N.; Guillard, R.; Issandou, M. The imidazoline-like drug S23515 affects lipid metabolism in hepatocyte by inhibiting the oxidosqualene: lanosterol cyclase activity (2005), Biochem. Pharmacol., 69, 1041-1048.
[Sakano 2005] Sakano, Y.; Mutsuga, M.; Tanaka, R.; Suganuma, H.; Inakuma, T.; Toyoda, M.; Goda, Y.; Shibuya, M.; Ebizuka, Y. Inhibition of human lanosterol synthase by the constituents of Colocasia esculenta (taro) (2005), Biol. Pharm. Bull., 28, 299-304.
[Oliaro-Bosso 2005] Oliaro-Bosso, S.; Schulz-Gasch, T.; Balliano, G.; Viola, F. Access of the substrate to the active site of yeast oxidosqualene cyclase: an inhibition and site-directed mutagenesis approach (2005), ChemBioChem, 6, 2221-2228.
[Oliaro-Bosso 2004] Oliaro-Bosso, S.; Viola, F.; Matsuda, S.; Cravotto, G.; Tagliapietra, S.; Balliano, G. Umbelliferone aminoalkyl derivatives as inhibitors of oxidosqualene cyclases from Saccharomyces cerevisiae, Trypanosoma cruzi, and Pneumocystis carinii (2004), Lipids, 39, 1007-1012.
[Thoma 2004] Thoma, R.; Schulz-Gasch, T.; D'Arcy, B.; Benz, J.; Aebi, J.; Dehmlow, H.; Hennig, M.; Stihle, M.; Ruf, A. Insight into steroid scaffold formation from the structure of human oxidosqualene cyclase (2004), Nature, 432, 118-122.
[Huff 2005] Huff, M.W.; Telford, D.E. Lord of the rings--the mechanism for oxidosqualene:lanosterol cyclase becomes crystal clear (2005), Trends Pharmacol. Sci., 26, 335-340.
[Galli 2007] Galli, U.; Oliaro-Bosso, S.; Taramino, S.; Venegoni, S.; Pastore, E.; Tron, G.C.; Balliano, G.; Viola, F.; Sorba, G. Design, synthesis, and biological evaluation of new (2E,6E)-10-(dimethylamino)-3,7-dimethyl-2,6-decadien-1-ol ethers as inhibitors of human and Trypanosoma cruzi oxidosqualene cyclase (2007), Bioorg. Med. Chem. Lett., 17, 220-224.
[Tanaka 2006] Tanaka, R.; Sakano, Y.; Shimizu, K.; Shibuya, M.; Ebizuka, Y.; Goda, Y. Constituents of Laurus nobilis L. inhibit recombinant human lanosterol synthase (2006), J. Nat. Med., 60, 78-81.
[Fouchet 2008] Fouchet, M.H.; Donche, F.; Martin, C.; Bouillot, A.; Junot, C.; Boullay, A.B.; Potvain, F.; Magny, S.D.; Coste, H.; Walker, M.; Issandou, M.; Dodic, N. Design and evaluation of a novel series of 2,3-oxidosqualene cyclase inhibitors with low systemic exposure, relationship between pharmacokinetic properties and ocular toxicity (2008), Bioorg. Med. Chem., 16, 6218-6232.
[Dang 2009] Dang, H.; Liu, Y.; Pang, W.; Wang, N.; Shyy, J.Y.; Zhu, Y. Suppression of 2,3-oxidosqualene cyclase by high-fat diet contributes to liver X receptor-alpha -mediated improvement of hepatic lipid profile (2009), J. Biol. Chem., 284, 6218-6226.
[Seiki 2009] Seiki, S.; Frishman, W.H. Pharmacologic inhibition of squalene synthase and other downstream enzymes of the cholesterol synthesis pathway: a new therapeutic approach to treatment of hypercholesterolemia (2009), Cardiol. Rev., 17, 70-76.
[Hoshino 2012] Hoshino, T.; Chiba, A.; Abe, N. Lanosterol biosynthesis: the critical role of the methyl-29 group of 2,3-oxidosqualene for the correct folding of this substrate and for the construction of the five-membered D ring (2012), Chemistry, 18, 13108-13116.